One subsystem of iSF_1195, a genome-scale metabolic model of Shigella flexneri 2a str. 301: 26 reactions and 22 genes.

reaction | equation | compartment | EC | gene rule | PMID
Phosphoribosylaminoimidazole carboxylase (mutase rxn) | 5-amino-1-(5-phospho-D-ribosyl)imidazole-4-carboxylate <=> 5-phosphoribosyl-5-carboxyaminoimidazole | cytosol | 5.4.99.18 | purE [SF0454] | -
Aspartate carbamoyltransferase | L-Aspartate + Carbamoyl phosphate => N-Carbamoyl-L-aspartate + H+ + Phosphate | cytosol | 2.1.3.2 | (pyrI [SF4246] and pyrB [SF4245]) or pyrB [SF4245] | -
Dihydroorotase | (S)-Dihydroorotate + H2O <=> N-Carbamoyl-L-aspartate + H+ | cytosol | 3.5.2.3 | pyrC [SF1068] | -
CTP synthase (glutamine) | ATP + L-Glutamine + H2O + UTP => ADP + CTP + L-Glutamate + 2 H+ + Phosphate | cytosol | 6.3.4.2 | pyrG [SF2795] | -
Dihydoorotic acid dehydrogenase (quinone8) | (S)-Dihydroorotate + Ubiquinone-8 => Orotate + Ubiquinol-8 | cytosol | - | pyrD [SF0946] | -
Orotate phosphoribosyltransferase | Orotidine 5'-phosphate + Diphosphate <=> Orotate + 5-Phospho-alpha-D-ribose 1-diphosphate | cytosol | 2.4.2.10 | pyrE [SF3681] | -
Glutamine phosphoribosyldiphosphate amidotransferase | L-Glutamine + H2O + 5-Phospho-alpha-D-ribose 1-diphosphate => L-Glutamate + Diphosphate + 5-Phospho-beta-D-ribosylamine | cytosol | 2.4.2.14 | purF [SF2388] | -
Phosphoribosylglycinamide synthase | ATP + Glycine + 5-Phospho-beta-D-ribosylamine <=> ADP + N1-(5-Phospho-D-ribosyl)glycinamide + H+ + Phosphate | cytosol | 6.3.4.13 | purD [SF4077] | -
Phosphoribosylglycinamide formyltransferase | 10-Formyltetrahydrofolate + N1-(5-Phospho-D-ribosyl)glycinamide <=> N2-Formyl-N1-(5-phospho-D-ribosyl)glycinamide + H+ + 5,6,7,8-Tetrahydrofolate | cytosol | 2.1.2.2 | purN [SF2544] | -
Phosphoribosylformylglycinamidine synthase | ATP + N2-Formyl-N1-(5-phospho-D-ribosyl)glycinamide + L-Glutamine + H2O => ADP + 2-(Formamido)-N1-(5-phospho-D-ribosyl)acetamidine + L-Glutamate + H+ + Phosphate | cytosol | 6.3.5.3 | purL [SF2604] | -
Phosphoribosylaminoimidazole synthase | ATP + 2-(Formamido)-N1-(5-phospho-D-ribosyl)acetamidine => ADP + 5-amino-1-(5-phospho-D-ribosyl)imidazole + 2 H+ + Phosphate | cytosol | 6.3.3.1 | purM [SF2543] | -
Phosphoribosylaminoimidazole carboxylase | 5-amino-1-(5-phospho-D-ribosyl)imidazole + ATP + Bicarbonate => 5-phosphoribosyl-5-carboxyaminoimidazole + ADP + H+ + Phosphate | cytosol | 6.3.4.18 | purK [SF0453] | -
Phosphoribosylaminoimidazolecarboxamide formyltransferase | 10-Formyltetrahydrofolate + 5-Amino-1-(5-Phospho-D-ribosyl)imidazole-4-carboxamide <=> 5-Formamido-1-(5-phospho-D-ribosyl)imidazole-4-carboxamide + 5,6,7,8-Tetrahydrofolate | cytosol | 2.1.2.3 | purH [SF4078] | -
IMP cyclohydrolase | H2O + IMP <=> 5-Formamido-1-(5-phospho-D-ribosyl)imidazole-4-carboxamide | cytosol | 2.1.2.3, 3.5.4.10 | purH [SF4078] | -
GAR transformylase-T | ATP + Formate + N1-(5-Phospho-D-ribosyl)glycinamide => ADP + N2-Formyl-N1-(5-phospho-D-ribosyl)glycinamide + H+ + Phosphate | cytosol | 2.1.2.- | purT [SF1859] | -
Dihydroorotic acid (menaquinone-8) | (S)-Dihydroorotate + Menaquinone 8 => Menaquinol 8 + Orotate | cytosol | - | pyrD [SF0946] | -
Orotidine-5'-phosphate decarboxylase | H+ + Orotidine 5'-phosphate => CO2 + UMP | cytosol | 4.1.1.23 | pyrF [SF1285] | -
Phosphoribosylaminoimidazolesuccinocarboxamide synthase | 5-amino-1-(5-phospho-D-ribosyl)imidazole-4-carboxylate + L-Aspartate + ATP => (S)-2-[5-Amino-1-(5-phospho-D-ribosyl)imidazole-4-carboxamido]succinate + ADP + H+ + Phosphate | cytosol | 6.3.2.6 | purC [SF2519] | -
Adenylosuccinate lyase | (S)-2-[5-Amino-1-(5-phospho-D-ribosyl)imidazole-4-carboxamido]succinate <=> 5-Amino-1-(5-Phospho-D-ribosyl)imidazole-4-carboxamide + Fumarate | cytosol | 4.3.2.2 | purB [SF1150] | -
Adenylsuccinate lyase | N6-(1,2-Dicarboxyethyl)-AMP <=> AMP + Fumarate | cytosol | 4.3.2.2 | purB [SF1150] | -
Fumarate dependent DHORD | (S)-Dihydroorotate + Fumarate => Orotate + Succinate | cytosol | 1.3.98.1 | - | -
Phosphoribosylaminoimidazolesuccinocarboxamide synthase | 5-amino-1-(5-phospho-D-ribosyl)imidazole-4-carboxylate + L-Aspartate + ATP <=> (S)-2-[5-Amino-1-(5-phospho-D-ribosyl)imidazole-4-carboxamido]succinate + ADP + H+ + Phosphate | cytosol | 6.3.2.6 | purC [SF2519] | -
Adenylosuccinate synthase | L-Aspartate + GTP + IMP => N6-(1,2-Dicarboxyethyl)-AMP + GDP + 2 H+ + Phosphate | cytosol | 6.3.4.4 | purA [SF4332] | -
GMP reductase | GMP + 2 H+ + NADPH => IMP + NADP+ + Ammonium | cytosol | 1.7.1.7 | guaC [SF0101] | -
IMP dehydrogenase | H2O + IMP + NAD+ => H+ + NADH + Xanthosine 5'-phosphate | cytosol | 1.1.1.205 | guaB [SF2554] | -
GMP synthase | ATP + L-Glutamine + H2O + Xanthosine 5'-phosphate => AMP + L-Glutamate + GMP + 2 H+ + Diphosphate | cytosol | 6.3.5.2 | guaA [SF2553] | -

Genes: purB, purA, purH, purK, purE, pyrI, pyrB, pyrG, pyrD, pyrC, purN, purT, purF, guaC, guaA, guaB, pyrE, pyrF, purC, purL, purD, purM

Subsystem: Purine and Pyrimidine Biosynthesis